TOP3B (Homo sapiens): relations recorded in Comparative Toxicogenomics Database

TOP3B is affected by N(alpha)-methyl-L-tryptophan [PMID 31054353]; acetylsalicylic acid [PMID 11906190]; aflatoxin B1 [PMID 27153756]; avobenzone [PMID 31016361]; benzo[a]pyrene [PMID 20106945]; bisphenol A [PMID 31601247]; cyclosporin A [PMID 27989131]; dicrotophos [PMID 28302478]; disodium selenite [PMID 18175754]; potassium bromate [PMID 22539617]; ribonucleotide; sunitinib [PMID 31533062]; valproic acid [PMID 29154799].